Equation: [(1''->2')-ADP-alpha-D-ribose](n) + H2O = [(1''->2')-ADP-alpha-D-ribose](n-1) + ADP-D-ribose
Left side:
- [(1''->2')-ADP-alpha-D-ribose](n): POLYMER:16922; formula H2O(C15H19N5O13P2)n, charge (0)(-2)n; polymer of CHEBI:142512
- H2O [water]: CHEBI:15377; formula H2O, charge 0; SMILES O
Right side:
- [(1''->2')-ADP-alpha-D-ribose](n-1): POLYMER:16923; formula H2O(C15H19N5O13P2)n-1, charge (0)(-2)n-1; polymer of CHEBI:142512
- ADP-D-ribose [ADP-D-ribose(2−)]: CHEBI:57967; formula C15H21N5O14P2, charge -2; SMILES Nc1ncnc2c1ncn2[C@@H]1O[C@H](COP(=O)([O-])OP(=O)([O-])OC[C@H]2OC(O)[C@H](O)[C@@H]2O)[C@@H](O)[C@H]1O
Status: approved, chemically balanced.

Enzymes curated in Swiss-Prot (17 proteins, 12 organisms):
- Bos taurus (Bovine): PARG (O02776; experimental; PMID:15658938); ADPRS (Q3SYV9; by similarity)
- Caenorhabditis elegans: parg-1 (Q867X0; experimental; PMID:17188026); parg-2 (Q9N5L4; experimental; PMID:17188026)
- Drosophila melanogaster (Fruit fly): Parg (O46043; physiological direction left-to-right; experimental; PMID:22178397, PMID:37268618)
- Homo sapiens (Human): PARG (Q86W56; physiological direction left-to-right; experimental; PMID:21892188, PMID:22673905, PMID:23481255, PMID:23917065, PMID:33186521, PMID:37268618); ADPRS (Q9NX46; physiological direction left-to-right; experimental; PMID:16278211, PMID:17075046, PMID:22433848)
- Latimeria chalumnae (Coelacanth): adprs (H3BCW1; physiological direction left-to-right; experimental; PMID:30472116)
- Mus musculus (Mouse): Parg (O88622; physiological direction left-to-right; by similarity); Adprs (Q8CG72; experimental; PMID:24191052)
- Tetrahymena thermophila: (I6L8L7; experimental; PMID:22673905, PMID:23917065, PMID:37268618)
- Arabidopsis thaliana (Mouse-ear cress): PARG2 (Q8VYA1; by similarity); PARG1 (Q9SKB3; by similarity)
- Danio rerio (Zebrafish) (Brachydanio rerio): adprs (Q66HT8; by similarity)
- Gallus gallus (Chicken): ADPRS (Q5ZI51; by similarity)
- Rattus norvegicus (Rat): Parg (Q9QYM2; physiological direction left-to-right; by similarity)
- Xenopus tropicalis (Western clawed frog) (Silurana tropicalis): adprs (Q28FQ6; by similarity)

Literature: PMID:4331388, PMID:9115250

Enzyme classification: EC 3.2.1.143, poly(ADP-ribose) glycohydrolase
Gene Ontology function: GO:0004649 poly(ADP-ribose) glycohydrolase activity
Cross-references: MetaCyc 3.2.1.143-RXN
Rhea entry RHEA:52216.
